Drug: Zalcitabine (JAN/USP/INN)
KEGG drug D00412
Also called: Hivid (TN)

## Properties
Formula: C9H13N3O3
Exact mass: 211.0957
Mol weight: 211.22

## Efficacy
Antiviral, Reverse transcriptase inhibitor

## Targets
HIV-1 reverse transcriptase

## Pathways of the targets
Viral genome structure (ko03230)
Viral replication (ko03240)
Viral life cycle - HIV-1 (ko03250)

## Metabolism
Transporter: SLC22A6

## Class
Antiviral
DG01890  Nucleoside reverse transcriptase inhibitor (NRTI)
DG01440  Arabinofuranosyl type antiviral
DG03107  Anti-HIV agent
DG01656  HIV reverse transcriptase inhibitor
Transporter substrate
DG02859  SLC22A6 substrate

## Classification
Anatomical Therapeutic Chemical (ATC) classification > J ANTIINFECTIVES FOR SYSTEMIC USE > J05 ANTIVIRALS FOR SYSTEMIC USE > J05A DIRECT ACTING ANTIVIRALS > J05AF Nucleoside and nucleotide reverse transcriptase inhibitors > J05AF03 Zalcitabine
Drug groups > Antiviral > DG01890  Nucleoside reverse transcriptase inhibitor (NRTI)
Drug groups > Antiviral > DG01440  Arabinofuranosyl type antiviral
Drug groups > Antiviral > DG03107  Anti-HIV agent > DG01656  HIV reverse transcriptase inhibitor
Drug groups > Transporter substrate > DG02859  SLC22A6 substrate
Antimicrobials > Antivirals > Genome replication inhibitor > HIV reverse transcriptase inhibitor
Antimicrobials abbreviations > Antivirals > Genome replication inhibitor > HIV reverse transcriptase inhibitor
Drug metabolizing enzymes and transporters [br08309.html] > Drug transporters

## Comment
Same as: C07207
ATC code: J05AF03

## Cross-references
CAS: 7481-89-2
PubChem: 7847478
ChEBI: 10101
LigandBox: D00412
J-GLOBAL: J277.119E
